Pathway figure: Activation of the Hh/GLI signaling pathway
Paper: Soft Tissue Sarcomas with Chromosomal Alterations in the 12q13-15 Region: Differential Diagnosis and Therapeutic Implications. Javier Lavernia, et al. Cancers (Basel). 2024 Jan;16(2). PMC10814159, F5
Text mining of the figure suggests these Homo sapiens genes: SMO, SUFU, GSK3B, CCND1, BCL2

Caption: Activation of the Hh/GLI signaling pathway. Left panel: In the absence of ligand binding, PTCH exerts repressive effects on SMO. GLI transcription factors are sequestered by SUFU and phosphorylated by PKA, CK1, and GSK3β, marking them for proteolytic cleavage. The cleavage of the C-terminal domain creates GLIr, the repressor form of the transcription factor. GLIr then translocates into the nucleus and represses the transcription of Hh/GLI target genes. Right panel: Hh ligand binding to the extracellular domain of PTCH inhibits the receptor, relieving the repressive effects on SMO. SMO then inhibits the sequestration by SUFU and phosphorylation by PKA, CK1, and GSK3β, sparing GLI from proteolytic cleavage. The fulllength form of GLI is a transcriptional activator that translocates into the nucleus and promotes the transcription of Hh/GLI target genes such as PTCH1, GLI1, BCL2, Cyclin D1, etc. PTCH: Protein patched homolog; SMO: Smoothened; GLI1: glioma-associated oncogene 1; SUFU: Suppressor Of Fused Homolog; PKA: protein kinase A; CK1: Casein kinase 1; GSK3β: Glycogen Synthase Kinase 3 Beta; GLIr: the repressor form of the transcription factor GLI; Hh/GLI target genes: Hedgehog/glioma-associated oncogene target genes; GLIa: the transcriptional activator of GLI; PTCH1: Protein patched homolog 1; BCL2: B-cell lymphoma 2
